STT3 (SGD:S000002990)
Organism: Saccharomyces cerevisiae S288C
Type: Gene Ontology causal activity model

Annotated activities:
- STT3 has dolichyl-diphosphooligosaccharide-protein glycotransferase activity [PMID 9405463]
- STT3 acts in protein N-linked glycosylation [PMID 9405463]
Other statements:
- STT3 (located in endoplasmic reticulum) [PMID 26928762]
- STT3 (part of oligosaccharyltransferase complex) [PMID 10358084]